Relations of Homo sapiens chondroitin sulfate in HumanCyc, through Pathway Commons
These relations were computed from reaction records, so a cited paper may support only one of the underlying steps.

chondroitin sulfate is used to produce D-glucopyranuronic acid; N-acetyl-beta-D-galactosamine; sulfate.